Class: G protein-coupled receptor

Ligands:
Endogenous: dihydrosphingosine 1-phosphate (agonist, full agonist; pEC50 6.2; human; PMID 12618218)
Endogenous: dioleoylphosphatidic acid (agonist, full agonist; pEC50 6.3; human; PMID 12618218)
Endogenous: sphingosine 1-phosphate (agonist, full agonist; pEC50 6.1-6.2; human; PMID 12618218)

Target: GPR63
Family: Class A Orphans with emerging pharmacology
Genes: human GPR63; mouse Gpr63; rat Gpr63